Organism: Alicyclobacillus acidocaldarius subsp. acidocaldarius (strain ATCC 27009 / DSM 446 / BCRC 14685 / JCM 5260 / KCTC 1825 / NBRC 15652 / NCIMB 11725 / NRRL B-14509 / 104-IA) (Bacillus acidocaldarius)

Member: Squalene--hopene cyclase, gene shc (Aaci_2443), UniProt P33247, EC 5.4.99.17, 4.2.1.129
  squalene => hop-22(29)-ene [RHEA:17637] PMID:12031670, PMID:2253626
  squalene + H2O => hopan-22-ol [RHEA:16561] PMID:12031670
  Location: Cell membrane; Peripheral membrane protein
  Evidence for the pathway: curator inference

Pathway: hopanoid biosynthesis (secondary metabolite biosynthesis) in Alicyclobacillus acidocaldarius subsp. acidocaldarius (strain ATCC 27009 / DSM 446 / BCRC 14685 / JCM 5260 / KCTC 1825 / NBRC 15652 / NCIMB 11725 / NRRL B-14509 / 104-IA) (Bacillus acidocaldarius).
